RHEA:37579: a 1-acyl-sn-glycero-3-phosphoethanolamine + (9Z,12Z)-octadecadienoyl-CoA = 1-acyl-2-(9Z,12Z)-octadecadienoyl-sn-glycero-3-phosphoethanolamine + CoA

Left side:
- a 1-acyl-sn-glycero-3-phosphoethanolamine [1-acyl-sn-glycero-3-phosphoethanolamine zwitterion]: CHEBI:64381; formula C6H13NO7PR, charge 0; SMILES [1*]C(=O)OC[C@@H](O)COP(=O)([O-])OCC[NH3+]
- (9Z,12Z)-octadecadienoyl-CoA [linoleoyl-CoA(4−)]: CHEBI:57383; formula C39H62N7O17P3S, charge -4; SMILES CCCCC/C=C\C/C=C\CCCCCCCC(=O)SCCNC(=O)CCNC(=O)[C@H](O)C(C)(C)COP(=O)([O-])OP(=O)([O-])OC[C@H]1O[C@@H](n2cnc3c(N)ncnc32)[C@H](O)[C@@H]1OP(=O)([O-])[O-]
Right side:
- 1-acyl-2-(9Z,12Z)-octadecadienoyl-sn-glycero-3-phosphoethanolamine [1-acyl-2-linoleoyl-sn-glycero-3-phosphoethanolamine zwitterion]: CHEBI:75069; formula C24H43NO8PR, charge 0; SMILES *C(=O)OC[C@H](COP(=O)([O-])OCC[NH3+])OC(=O)CCCCCCC/C=C\C/C=C\CCCCC
- CoA [coenzyme A(4−)]: CHEBI:57287; formula C21H32N7O16P3S, charge -4; SMILES CC(C)(COP(=O)([O-])OP(=O)([O-])OC[C@H]1O[C@@H](n2cnc3c(N)ncnc32)[C@H](O)[C@@H]1OP(=O)([O-])[O-])[C@@H](O)C(=O)NCCC(=O)NCCS
Reaction SMILES (left to right): [1*]C(=O)OC[C@@H](O)COP(=O)([O-])OCC[NH3+].CCCCC/C=C\C/C=C\CCCCCCCC(=O)SCCNC(=O)CCNC(=O)[C@H](O)C(C)(C)COP(=O)([O-])OP(=O)([O-])OC[C@H]1O[C@@H](N2C=NC3=C2N=CN=C3N)[C@H](O)[C@@H]1OP(=O)([O-])[O-]>>*C(=O)OC[C@H](COP(=O)([O-])OCC[NH3+])OC(=O)CCCCCCC/C=C\C/C=C\CCCCC.CC(C)(COP(=O)([O-])OP(=O)([O-])OC[C@H]1O[C@@H](N2C=NC3=C2N=CN=C3N)[C@H](O)[C@@H]1OP(=O)([O-])[O-])[C@@H](O)C(=O)NCCC(=O)NCCS
Status: approved, chemically balanced.
Gene Ontology function: GO:0106262 1-acylglycerophosphoethanolamine O-acyltransferase activity
Specific form of: a 1-acyl-sn-glycero-3-phosphoethanolamine + an acyl-CoA = a 1,2-diacyl-sn-glycero-3-phosphoethanolamine + CoA (RHEA:32995)
General form of 1 reaction(s):
- 1-(10Z-heptadecenoyl)-sn-glycero-3-phosphoethanolamine + (9Z,12Z)-octadecadienoyl-CoA = 1-(10Z-heptadecenoyl)-2-(9Z,12Z-octadecadienoyl)-sn-glycero-3-phosphoethanolamine + CoA (RHEA:64228)

Enzymes curated in Swiss-Prot (4 proteins, 4 organisms):
- Homo sapiens (Human): LPCAT3, Lysophospholipid acyltransferase 5 (Q6P1A2; physiological direction left-to-right; experimental; PMID:18782225)
- Bos taurus (Bovine): LPCAT3, Lysophospholipid acyltransferase 5 (Q3SZL3; physiological direction left-to-right; by similarity)
- Mus musculus (Mouse): Lpcat3, Lysophospholipid acyltransferase 5 (Q91V01; physiological direction left-to-right; by similarity)
- Rattus norvegicus (Rat): Lpcat3, Lysophospholipid acyltransferase 5 (Q5FVN0; physiological direction left-to-right; by similarity)

Literature: PMID:18782225
